KCS17, 3-ketoacyl-CoA synthase 17 (Arabidopsis thaliana)
========================================================

Lipid-related gene in the LIPID MAPS Proteome Database (LMP010948). Gene ID 829602. UniProt O65677.

Synonyms: 3-ketoacyl-CoA synthase 17; KCS17; T4L20.90; T4L20_90
Alternate names: 3-ketoacyl-CoA synthase 17
EC Number: 2.3.1.119
Summary: Encodes KCS17, a member of the 3-ketoacyl-CoA synthase family involved in the biosynthesis of VLCFA (very long chain fatty acids).
Catalytic Activity: A very-long-chain acyl-CoA + malonyl-CoA = CoA + a very-long-chain 3-oxoacyl-CoA + CO(2).
Catalytic Activity: Stearoyl-CoA + malonyl-CoA + 2 NAD(P)H = icosanoyl-CoA + CO(2) + CoA + 2 NAD(P)(+) + H(2)O.
Enzyme Regulation: Inhibited by K3 herbicides such as alachlor, allidochlor, anilofos, cafenstrole, fentrazamide and flufenacet. {ECO:0000269 PubMed:15277688}.
Function: Active on saturated acyl-CoAs up to C22. Mediates the synthesis of VLCFAs from 20 to 26 carbons in length (e.g. C20:1, C20, C24, C26). {ECO:0000269 PubMed:15277688, ECO:0000269 PubMed:16765910}.
Induction: Repressed by herbicides such as flufenacet and benfuresate. {ECO:0000269 PubMed:12916765}.
Pathway: Lipid metabolism; fatty acid biosynthesis.
Similarity: Belongs to the chalcone/stilbene synthases family. {ECO:0000305}.
Similarity: Contains 1 FAE (fatty acid elongase) domain. {ECO:0000305}.
Subcellular Location: Membrane {ECO:0000305}; Multi-pass membrane protein {ECO:0000305}.
KEGG pathways: Biosynthesis of secondary metabolites; Fatty acid elongation
BioCyc pathways: very long chain fatty acid biosynthesis I
GO function: icosanoyl-CoA synthase activity (IEA)
GO process: fatty acid biosynthetic process (IEA)
GO component: integral component of membrane (IEA)
Domains: 3-Oxoacyl-[acyl-carrier-protein (ACP)] synthase III C-terminal; FAE1/Type III polyketide synthase-like protein; Thiolase-like; Thiolase-like, subgroup; Very-long-chain 3-ketoacyl-CoA synthase